oleoyl-coenzyme A
Mus musculus, Comparative Toxicogenomics Database, MeSH C017585

Effects on cell and tissue processes:
- [1,3-butadiene affects fatty acid metabolic process] which results in increased abundance of oleoyl-coenzyme A, in Lung (PMID 34648870)
